CAPN5 (Homo sapiens): relations recorded in Comparative Toxicogenomics Database
Gene-to-gene relations here were derived automatically, often by joining two papers through a shared chemical. They need not mean that one gene acts on the other.

CAPN5 has its expression controlled by NOG [PMID 27188386]; PPARA [PMID 19710929]; TGFB1 [PMID 30165855]; TP53 [PMID 19363521].
CAPN5 is affected by 17beta-estradiol [PMID 30165855]; 4,4'-sulfonyldiphenol [PMID 34186270]; 5-aza-2'-deoxycytidine [PMID 19363521]; Arsenic [PMID 25304211]; Bisphenol B [PMID 34186270]; CGP 52608 [PMID 28238834]; N(alpha)-methyl-L-tryptophan [PMID 31054353]; Rosiglitazone [PMID 25572481]; S-(1,2-dichlorovinyl)-L-cysteine [PMID 35811015]; acrolein [PMID 32699268]; aflatoxin B1 [PMID 27153756, 30157460]; alpha-pinene [PMID 32699268]; aristolochic acid A [PMID 33212167]; benzo[a]pyrene [PMID 19770486, 27901495, 30157460, 32234424]; birabresib [PMID 35486664]; bisphenol A [PMID 34186270]; bisphenol F [PMID 34186270]; cisplatin [PMID 27392435]; clothianidin [PMID 29044138]; cyclosporin A [PMID 27989131]; dorsomorphin [PMID 27188386]; doxorubicin [PMID 29803840]; ethanol [PMID 28986285]; iron dichloride [PMID 35984750]; leflunomide [PMID 28988120].
CAPN5 is affected by lipopolysaccharide [PMID 35811015]; mifepristone [PMID 17584828]; nickel atom [PMID 25583101]; ozone [PMID 32699268]; perfluorononanoic acid [PMID 32588087]; perfluorooctanoic acid [PMID 36326898]; phenytoin [PMID 14741686]; pirinixic acid [PMID 19710929]; sodium arsenite [PMID 29301061, 34032870, 37682722]; sunitinib [PMID 31533062]; temozolomide [PMID 31758290]; thimerosal [PMID 27188386]; urethane [PMID 28818685]; valproic acid [PMID 25979313, 28001369, 29154799]; volatile organic compound [PMID 32699268].
CAPN5 is in a complex with RORA.